Possible Homo sapiens genes, matched automatically to the figure's text: CAD, DFFB, ACOD1, TAM, STIM1, THOP1, LINC00273, TOP1, TOP1MT, TOP3A, TOP3B, TOP2A, TOP2B

Caption: XST-3 key metabolic pathways. (A): Glycerophospholipid metabolism. (B): Bile secretion. (C): Arachidonic acid metabolism. (D): Biotin metabolism
Paper: Metabolomics analysis of anaphylactoid reactions induced by Xueshuantong injection in normal and immunocompromised mice. Xiaoqian Guo, et al. Front Pharmacol. 2024;15(NA). PMC11743722, F12
Pathway figure: XST-3 key metabolic pathways
